azamethiphos
Rattus norvegicus, Comparative Toxicogenomics Database, MeSH C072763

Azamethiphos results in decreased activity of protein:
- Ache (PMID 21251949)

Interactions in context:
- azamethiphos promotes the reaction [NGF protein results in increased expression of CAMK2A mRNA] (PMID 28385489)
- azamethiphos promotes the reaction [NGF protein results in increased expression of CAMK2B mRNA] (PMID 28385489)
- azamethiphos promotes the reaction [NGF protein results in increased expression of GAP43 mRNA] (PMID 28385489)

Effects on cell and tissue processes:
- azamethiphos inhibits the reaction [NGF protein results in increased positive regulation of neuron projection development], in PC12 Cells (PMID 28385489)
